B4galt1 (MGI:MGI:95705)
GO-CAM causal activity model. Organism: Mus musculus.

Annotated activities:
- B4galt1 has beta-N-acetylglucosaminylglycopeptide beta-1,4-galactosyltransferase activity; occurs in brain [PMID 9588205]
- B4galt1 has beta-N-acetylglucosaminylglycopeptide beta-1,4-galactosyltransferase activity [PMID 7641815, PMID 9013935]
- B4galt1 has beta-N-acetylglucosaminylglycopeptide beta-1,4-galactosyltransferase activity; occurs in erythrocyte [PMID 10381349]
- B4galt1 has beta-N-acetylglucosaminylglycopeptide beta-1,4-galactosyltransferase activity; occurs in glandular secretory epithelial cell; occurs in mammary gland epithelium [PMID 8787759]
- B4galt1 has beta-N-acetylglucosaminylglycopeptide beta-1,4-galactosyltransferase activity; occurs in liver [PMID 9155011]
- B4galt1 has beta-N-acetylglucosaminylglycopeptide beta-1,4-galactosyltransferase activity; occurs in spleen [PMID 9155011]
- B4galt1 has cytoskeletal protein binding [PMID 7641815]
- B4galt1 has galactosyltransferase activity [PMID 7641815, PMID 8089187]
- B4galt1 acts causally upstream of or within leukocyte migration (occurs in skin; results in movement of macrophage) [PMID 15039218]
- B4galt1 acts causally upstream of or within positive regulation of epithelial cell proliferation involved in wound healing (occurs in skin) [PMID 15039218]
- B4galt1 acts causally upstream of or within positive regulation of apoptotic process involved in mammary gland involution [PMID 15282149]
- B4galt1 acts causally upstream of or within wound healing (occurs in skin) [PMID 15039218]
- B4galt1 acts causally upstream of or within oligosaccharide biosynthetic process [PMID 9813328]
- B4galt1 acts causally upstream of or within mammary gland development (results in development of mammary gland duct) [PMID 11900463]
- B4galt1 acts causally upstream of or within cell adhesion (occurs in spleen) [PMID 12714507]
- B4galt1 acts causally upstream of or within extracellular matrix organization [PMID 11900463]
- B4galt1 acts causally upstream of or within glycoprotein biosynthetic process (occurs in plasma) [PMID 11463354]
- B4galt1 acts causally upstream of or within glycoprotein biosynthetic process (occurs in liver) [PMID 11463354]
- B4galt1 acts causally upstream of or within glycoprotein biosynthetic process (occurs in leukocyte; occurs in spleen) [PMID 12714507]
- B4galt1 acts causally upstream of or within regulation of cell population proliferation [PMID 7641815]
- B4galt1 acts causally upstream of or within branching morphogenesis of an epithelial tube [PMID 11900463]
- B4galt1 acts causally upstream of or within angiogenesis involved in wound healing (results in formation of anatomical entity skin) [PMID 15039218]
- B4galt1 acts causally upstream of or within regulation of cell migration [PMID 8134355]
- B4galt1 acts causally upstream of or within negative regulation of cell population proliferation [PMID 7641815, PMID 9155011]
- B4galt1 acts causally upstream of or within development of animal secondary sexual characteristics [PMID 11900463]
- B4galt1 acts causally upstream of or within penetration of zona pellucida [PMID 9374408]
- B4galt1 acts causally upstream of or within binding of sperm to zona pellucida [PMID 9374408]
- B4galt1 acts causally upstream of or within extracellular matrix organization (occurs in mammary gland epithelium) [PMID 8787759]
- B4galt1 acts causally upstream of or within regulation of acrosome reaction [PMID 9374408]
- B4galt1 acts causally upstream of or within glycoprotein biosynthetic process (occurs in erythrocyte) [PMID 10381349]
- B4galt1 acts causally upstream of or within epithelial cell development (occurs in intestinal villus; results in development of epithelial cell) [PMID 9155011]
- B4galt1 acts causally upstream of or within angiogenesis involved in wound healing (results in formation of anatomical entity blood vessel) [PMID 15039218]
- B4galt1 acts causally upstream of or within galactose metabolic process [PMID 9813328]
- B4galt1 acts causally upstream of or within lactose biosynthetic process (occurs in mammary gland milk) [PMID 9155011]
- B4galt1 acts causally upstream of or within glycoprotein biosynthetic process [PMID 9155011]
- B4galt1 acts causally upstream of or within positive regulation of apoptotic process (occurs in mammary gland alveolus) [PMID 15282149]
- B4galt1 acts causally upstream of or within acute inflammatory response [PMID 12714507]
- B4galt1 has protein binding; input Zp3 [PMID 8089187]
Other statements:
- B4galt1 (located in Golgi apparatus (part of adipocyte)) [PMID 11375348]
- B4galt1 (located in Golgi apparatus) [PMID 2503706]
- B4galt1 (located in cell surface (part of glandular secretory epithelial cell; part of mammary gland epithelium)) [PMID 8787759]
- B4galt1 (located in cell surface (part of sperm)) [PMID 8089187]
- B4galt1 (located in cell surface (part of sperm)) [PMID 9374408]
- B4galt1 (located in cell surface) [PMID 7641815]
- B4galt1 (located in plasma membrane (part of adipocyte)) [PMID 11375348]
- B4galt1 (located in plasma membrane) [PMID 2503706]